Fenpropidin: biotransformation pathway (enviPath, EAWAG-SOIL)

The main degradation pathway of fenpropidin is biotic and occurs under oxidative conditions. Photochemical transformation is not an important route of degradation on soil. Several metabolites were identified but none of them represented >10% of the applied radioactivity in viable soils at standard laboratory conditions. CGA 289267 was identified as >10% of the applied radioactivity only in a soil having low biogical activity (sandy soil, Rümbeli, 1990) and in a test system incubated at 8ºC (sandy loam, Rümbeli, 1991). At 22ºC it was identified as max. 4.6% of the applied radioactivity. Metabolites CGA 289269 and possibly also CGA 289263 were identified in soil incubated at 22ºC but not quantified. However, since the sum of non-polar metabolites made up max. 5% of the applied radioactivity each one of them would have been present at less amounts. CGA 289269 (4-hydroxy derivative of fenpropidin) and CGA 289263 (N-oxide derivative of fenpropidin) are products of oxidation of the piperidine ring. CGA 289268 and NOA 406117 are formed by hydroxylation of the tertiary butyl side chain or the methyl side chain, respectively, and further oxidised to CGA 289267 and NOA 406116. Cleavage of the N-methylpropyl bridge and loss of the piperidine ring with subsequent oxidation to CGA 289274 was also observed. Document M-II presented a scheme of the proposed metabolic pathway of fenpropidin in soil. The RMS agrees to that scheme but has chosen to show a scheme (Figure 8.1.5) presented in the field dissipation study by Krauss (2000), performed on radiolabelled test substance, because in that all the above mentioned metabolites were identified and quantified. However, they were all minor.